EC 1.1.1.357: 3alpha-hydroxysteroid 3-dehydrogenase (BRENDA) (part 1 of 4)
Reaction: a 3alpha-hydroxysteroid + NAD(P)+ = a 3-oxosteroid + NAD(P)H + H+
Class: Oxidoreductases > Acting on the CH-OH group of donors > With NAD+ or NADP+ as acceptor
Synonyms: 17beta-HSD5, 3-alpha hydroxysteroid dehydrogenase type 3, 3-alpha-HSD type 2, 3-alpha-HSD1, 3-alpha-hydroxysteroid dehydrogenase type 2, 3-alpha-hydroxysteroid dehydrogenase type I, 3alpha-HSD, 3alpha-HSD type III, 3alpha-HSD/CR, 3alpha-HSD3, 3alpha-HSOR, 3alpha-hydroxysteroid dehydrogenase, 3alpha-hydroxysteroid dehydrogenase type 3, 3alpha-hydroxysteroid dehydrogenase type III, 3alpha-hydroxysteroid dehydrogenase/carbonyl reductase, 3alpha-hydroxysteroid oxidoreductase, AKR1C1, AKR1C14, AKR1C2, AKR1C3, AKR1C33, AKR1C4, AKR1C9, aldo-keto reductase family 1 member C1, aldo-keto reductase family 1 member C2, aldo-keto reductase family 1 member C3, bile acid binding protein, chlordecone reductase, DD2, DD4, dihydrodiol dehydrogenase, dihydrodiol dehydrogenase 4, dihydrodiol/3alpha-hydroxysteroid dehydrogenase, HSD 28, HSD 29, hsdA, More, NADPH-dependent AKR1C9, Naloxone reductase 2, Ps3alphaHSD, type 1 3alpha-HSD, type 3 3alpha-hydroxysteroid dehydrogenase, type 5 17beta-hydroxysteroid dehydrogenase, type I 3alpha-HSD, type III 3-alpha-hydroxysteroid dehydrogenase
KEGG pathways: Biosynthesis of secondary metabolites; Brassinosteroid biosynthesis; Microbial metabolism in diverse environments; Steroid hormone biosynthesis
MetaCyc pathways: allopregnanolone biosynthesis; backdoor pathway of androgen biosynthesis; bile acids 3-O-epimerization; brassinolide biosynthesis I; brassinolide biosynthesis II; digitoxigenin biosynthesis; estradiol biosynthesis I (via estrone); testosterone and androsterone degradation to androstendione (aerobic)
BRENDA pathways: androgen and estrogen metabolism

Protein:
- Homo sapiens, Pseudomonas sp. B-0831, Rattus norvegicus [Stayrook 2008, Shiraishi 1998, Ohta 2000, Rizner 2003, Shiota 2018, Mao 2018]
- AKR1C1 (Q04828); Homo sapiens [Zhang 2014]
- AKR1C1 (Q04828) (four human 3alpha-HSOR isozymes are described); Homo sapiens [Giatti 2020]
- Akr1c14 (Q91WT7); Mus musculus [Giatti 2020]
- AKR1C2 (P52895); Homo sapiens [Trauger 2002, Nahoum 2001, Zhang 2016]
- AKR1C3 (P42330); Homo sapiens [Amano 2015, Fan 2015]
- AKR1C33 (T2HVB4); Oryctolagus cuniculus [Endo 2015]
- AKR1C4 (P17516); Homo sapiens [Penning 2000]
- AKR1C4 (P17516), AKR1C2 (P52895); Homo sapiens [Deyashiki 1994]
- AKR1C4 (P17516), AKR1C3 (P42330); Homo sapiens [Khanna 1995]
- AKR1C4 (P17516), AKR1C3 (P42330), AKR1C2 (P52895), AKR1C1 (Q04828); Homo sapiens [Wan 2020]
- Akr1c9 (P23457); Rattus norvegicus [Wu 2017]
- Akr1c9 (P23457) (only one isoform in rats); Rattus norvegicus [Giatti 2020]
- hsdA (P80702); Comamonas testosteroni, Comamonas testosteroni ATCC 11996 [Oppermann 1996, Mobus 1998, Hwang 2017, Yang 2015, Hwang 2013, Hwang 2019]
- P80701 (Boehringer patent strain); Pseudomonas sp. [Oppermann 1996]
- PA2142 (Q9I1X3); Pseudomonas aeruginosa [Chen 2015]

Reaction and mechanism:
- a 3alpha-hydroxysteroid + NAD(P)+ = a 3-oxosteroid + NAD(P)H + H+ (the reaction catalyzed by the enzyme shows an ordered bi bi kinetic mechanism with NAD+ being the first substrate to be bound and NADH the last product to be released. The rate-limiting steps along the reaction pathway is the release of NADH for reaction with andosterone or androsterol, while the hydride transfer for 2-decalol is rate limiting for the overall reaction. Structure of the transition state by measuring the rate constant of a reaction upon substitution of a heavy atom for a light one at or adjacent to the bond cleavage during the reaction); Comamonas testosteroni [Hwang 2017]
- a 3alpha-hydroxysteroid + NAD(P)+ = a 3-oxosteroid + NAD(P)H + H+ rapid equilibrium ordered bi bi kinetic mechanism; Comamonas testosteroni [Hwang 2019]
- a 3alpha-hydroxysteroid + NAD(P)+ = a 3-oxosteroid + NAD(P)H + H+ rate-limiting step in the reaction is the release of NADH and proton. P185, T188 and the flexible substrate-binding loop are involved in binding with the nucleotide cofactor and with androsterone and are also involved in catalysis, catalytic mechanism, overview; Comamonas testosteroni [Hwang 2013]

Natural substrates and products:
- isoform AKR1C2 functions preferentially as a 3-ketosteroid reductase; Homo sapiens [Rizner 2003]
- the enzyme catalyzes reversibly the oxidoreduction of 3alpha-hydroxyl groups of steroid hormones; Comamonas testosteroni, Comamonas testosteroni ATCC 11996 [Yang 2015]
- (R)-tetralol + NADP+ -> ? + NADPH + H+; Homo sapiens [Ohta 2000]
- (S)-indan-1-ol + NADP+ -> indan-1-one + NADPH + H+; Homo sapiens [Ohta 2000]
- (S)-tetralol + NADP+ -> 1-tetralone + NADPH + H+; Homo sapiens [Ohta 2000]
- 17beta-estradiol + NAD(P)H + H+ -> estrone + NAD(P)+; Homo sapiens [Penning 2000]
- 20alpha-hydroxyprogesterone + NAD(P)H + H+ -> progesterone + NAD(P)+; Homo sapiens [Penning 2000]
- 3alpha-androstanediol + NAD(P)+ <=> 5alpha-dihydrotestosterone + NAD(P)H + H+; Homo sapiens [Penning 2000]
- 4-hydroxyandrostenedione + NADPH + H+ -> 3alpha,4beta-dihydroxy-5alpha-androstan-17-one + NADP+; Homo sapiens [Wan 2020]
- 5alpha-androstane-3,17-dione + NAD(P)H + H+ -> androsterone + NAD(P)+; Homo sapiens [Penning 2000]
- 5alpha-androstane-3alpha,17beta-diol + NADP+ -> (5alpha)-androstan-17-beta-ol-3-one + NADPH + H+; Homo sapiens [Ohta 2000]
- 5alpha-dihydroprogesterone + NADPH + H+ <=> 5alpha,20alpha-tetrahydroprogesterone + NADP+ (reaction of EC 1.1.1.149); Rattus norvegicus, Homo sapiens, Mus musculus [Giatti 2020]
- 5alpha-dihydroprogesterone + NADPH + H+ <=> allopregnanolone + 5alpha,20alpha-tetrahydroprogesterone + NADP+; Homo sapiens [Trauger 2002]
- 5alpha-dihydrotestosterone + NAD(P)H + H+ -> 3alpha-androstanediol + NAD(P)+; Homo sapiens [Rizner 2003]
- 5alpha-dihydrotestosterone + NAD(P)H + H+ <=> 3alpha-androstanediol + NAD(P)+; Homo sapiens [Penning 2000]
- 5alpha-dihydrotestosterone + NADPH + H+ <=> 3alpha-androstanediol + NADP+ (physiological inactivation of the most potent androgen 5alpha dihydrotestosterone); Homo sapiens [Zhang 2016]
- 5alpha-dihydrotestosterone + NADPH + H+ <=> 5alpha-androstane-3alpha,17beta-diol + NADP+; Homo sapiens [Zhang 2014]
- 5beta-androstan-3alpha-ol-17-one + NADP+ -> (5beta)-androstan-3,17-dione + NADPH + H+; Homo sapiens [Ohta 2000]
- 5beta-androstane-3alpha,17beta-diol + NADP+ -> 5beta-androstan-17beta-ol-3-one + NADPH + H+; Homo sapiens [Ohta 2000]
- 5beta-dihydroprogesterone + NADPH + H+ <=> pregnanolone + NADP+; Homo sapiens [Trauger 2002]
- 7alpha,12alpha-dihydroxy-5beta-cholestan-3-one + NAD(P)+ -> 3alpha,7alpha,12alpha-trihydroxy-5beta-cholestane + NAD(P)H + H+; Homo sapiens [Stayrook 2008]
- a 3alpha-hydroxysteroid + NAD(P)+ -> a 3-oxosteroid + NAD(P)H + H+; Comamonas testosteroni, Pseudomonas sp., Comamonas testosteroni ATCC 11996 [Oppermann 1996]
- a 3alpha-hydroxysteroid + NAD(P)+ <=> a 3-oxosteroid + NAD(P)H + H+; Homo sapiens [Amano 2015]
- a 3alpha-hydroxysteroid + NAD+ <=> a 3-oxosteroid + NADH + H+; Comamonas testosteroni, Comamonas testosteroni ATCC 11996, Pseudomonas aeruginosa [Yang 2015, Chen 2015]
- allopregnanolone + 5alpha,20alpha-tetrahydroprogesterone + NADP+ <=> 5alpha-dihydroprogesterone + NADPH + H+; Homo sapiens [Trauger 2002]
- androsterone + NAD(P)+ -> 5alpha-androstane-3,17-dione + NAD(P)H + H+; Homo sapiens [Penning 2000]
- androsterone + NAD+ -> (5alpha)-androstane-3,17-dione + NADH + H+; Homo sapiens [Ohta 2000]
- androsterone + NAD+ <=> 5alpha-androstan-3,17-dione + NADH + H+; Comamonas testosteroni [Hwang 2017, Hwang 2013]
- androsterone + NAD+ <=> androstanedione + NADH + H+; Comamonas testosteroni [Hwang 2019]
- androsterone + NADP+ -> (5alpha)-androstane-3,17-dione + NADPH + H+; Homo sapiens [Ohta 2000]
- chenodeoxycholic acid + NADP+ -> ? + NADPH + H+; Homo sapiens [Ohta 2000]
- cholic acid + NAD+ <=> dehydrocholic acid + NADH + H+; Pseudomonas sp. B-0831 [Shiota 2018]
- cholic acid + NADP+ -> ? + NADPH + H+; Homo sapiens [Ohta 2000]
- deoxycholic acid + NADP+ -> ? + NADPH + H+; Homo sapiens [Ohta 2000]
- dihydroprogesterone + NADPH + H+ -> allopregnanolone + NADP+; Rattus norvegicus [Wu 2017, Mao 2018]
- dihydrotestosterone + NADPH + H+ -> 4-androsten-3alpha,17beta-diol + NADP+ (high activity); Homo sapiens [Wan 2020]
- dihydrotestosterone + NADPH + H+ -> 4-androsten-3alpha,17beta-diol + NADP+ (low activity); Homo sapiens [Wan 2020]
- dihydrotestosterone + NADPH + H+ -> 5alpha-androstane-3alpha,17beta-diol + NADP+; Rattus norvegicus [Wu 2017, Mao 2018]
- dihydrotestosterone + NADPH + H+ <=> 4-androsten-3alpha,17beta-diol + NADP+; Rattus norvegicus, Homo sapiens, Mus musculus [Giatti 2020]
- estrone + NAD(P)H + H+ -> 17beta-estradiol + NAD(P)+; Homo sapiens [Penning 2000]
- lithocholic acid + NADP+ -> ? + NADPH + H+; Homo sapiens [Ohta 2000]
- progesterone + NAD(P)H + H+ -> 20alpha-hydroxyprogesterone + NAD(P)+; Homo sapiens [Penning 2000]
- testosterone + NAD(P)H + H+ -> DELTA4-androstene-3,17-dione + NAD(P)+; Homo sapiens [Penning 2000]

Substrates and products:
- 3alpha-hydroxysteroid dehydrogenase/carbonyl reductase catalyzes the oxidation of androsterone with NAD+ to form androstanedione and NADH with the rate-limiting step being the release of NADH in the overall reaction. No enzyme activity is detected for methanol, ethanol, and 2-propanol, which lack the steroid scaffold of androsterone, implying that the steroid scaffold plays an important role in enzyme catalytic specificity. Role of remote substrate binding interactions contributing to the rate enhancement by 3apha-HSD/CR, overview. Uniform binding improves catalysis with simple cyclic alcohols, differential binding improves catalysis of steroid substrates. Reaction product identifcation by LC-MS/MS analysis; Comamonas testosteroni [Hwang 2017]
- DD2 is an isoenzyme of DD4 sharing 82% amino acid sequence identity; Homo sapiens [Deyashiki 1994]
- DD4 is an isoenzyme of DD2 sharing 82% amino acid sequence identity; Homo sapiens [Deyashiki 1994]
- NADH binding to the recombinant enzyme Ps3alphaHSD and its mutants is thermodynamically analyzed using isothermal titration calorimetry; Pseudomonas sp. B-0831 [Shiota 2018]
- enzyme is strictly NADPH-specific; Oryctolagus cuniculus [Endo 2015]
- identification of metabolites by GC-MSMS in feeding experiments of recombinant COS-1 cells. Substrate specificity of recombinant AKR1C isozymes, overview. The isozymes also have 17beta-hydroxysteroid dehydrogenase activity. No activity with 4-androstenedione and testosterone, and poor activity with 4-hydroxytestosterone (4-OHT); Homo sapiens [Wan 2020]
- identification of metabolites by GC-MSMS in feeding experiments of recombinant COS-1 cells. Substrate specificity of recombinant AKR1C isozymes, overview. The isozymes also have 17beta-hydroxysteroid dehydrogenase activity. No activity with 4-androstenedione, testosterone and poor activity with 4-hydroxytestosterone (4-OHT); Homo sapiens [Wan 2020]
- identification of metabolites by GC-MSMS in feeding experiments of recombinant COS-1 cells. Substrate specificity of recombinant AKR1C isozymes, overview. The isozymes also have 17beta-hydroxysteroid dehydrogenase activity. No activity with 4-androstenedione, testosterone, and 4-hydroxytestosterone (4-OHT); Homo sapiens [Wan 2020]
- identification of metabolites by GC-MSMS in feeding experiments of recombinant COS-1 cells. Substrate specificity of recombinant AKR1C isozymes, overview. The isozymes also have 17beta-hydroxysteroid dehydrogenase activity. No activity with testosterone and 4-androstenedione; Homo sapiens [Wan 2020]
- no activity with testosterone and progesterone; Comamonas testosteroni, Comamonas testosteroni ATCC 11996 [Mobus 1998]
- no activity with testosterone, 3-oxo-desogestrel, progesterone, 4-nitrobenzalcohol, trans-benzene dihydrodiol and cis-benzene dihydrodiol; Comamonas testosteroni, Comamonas testosteroni ATCC 11996 [Oppermann 1996]
- no activity with testosterone, 3-oxo-desogestrel, progesterone, NKI 42255, trans-benzene dihydrodiol and cis-benzene dihydrodiol; Pseudomonas sp. [Oppermann 1996]
- recombinant 3alpha-HSD/CR protein is active with a variety of C1927 steroid substrates, catalyzing the 3-oxo reduction and 3alpha-hydroxy dehydrogenation of steroids of the androstane and bile acid series with Km-values in the low micromolar range, 1842 microM; Comamonas testosteroni, Comamonas testosteroni ATCC 11996 [Mobus 1998]
- recombinant enzyme catalyzes carbonyl reduction of nonsteroidal aldehyde and ketone compounds e.g. metyrapone, 4-nitrobenzaldehyde and insecticide NKI 42255, no reverse oxidation of the formed hydroxy derivatives 4-nitrobenzalcohol and NKI 42455 observed; Comamonas testosteroni, Comamonas testosteroni ATCC 11996 [Mobus 1998]
- the enzyme also exhibits a weak 17beta-hydroxysteroid dehydrogenase activity transforming androstenedione into testosterone; Homo sapiens [Nahoum 2001]
- (S)-1,2,3,4-tetrahydronaphth-1-ol + NADP+ -> 1,2,3,4-tetrahydronaphth-1-one + NADPH + H+; Homo sapiens [Shiraishi 1998]
- (S)-indan-1-ol + NADP+ -> indan-1-one + NADPH + H+; Homo sapiens [Shiraishi 1998]
- 1-acenaphthenol + NADP+ -> acenaphthylen-1(2H)-one + NADPH + H+; Homo sapiens [Khanna 1995]
- 2-(1-imidazolyl)-1-(4-methoxyphenyl)-2-methyl-1-propanone + NAD(P)H + H+ -> 2-(1H-imidazol-1-yl)-1-(4-methoxyphenyl)-2-methylpropan-1-ol + NAD(P)+ (2-(1-imidazolyl)-1-(4-methoxyphenyl)-2-methyl-1-propanone i.e. NKI 42255); Comamonas testosteroni, Comamonas testosteroni ATCC 11996 [Oppermann 1996]
- 2-decalol + NAD+ <=> 2-decalone + NADH + H+; Comamonas testosteroni [Hwang 2017]
- 2-decalol + NAD+ <=> 2-decanone + NADH + H+; Comamonas testosteroni [Hwang 2019]
- 3-dehydro-alpha-ecdysone + NAD(P)H + H+ -> alpha-ecdysone + NAD(P)+; Comamonas testosteroni, Pseudomonas sp., Comamonas testosteroni ATCC 11996 [Oppermann 1996]
- 3-dehydro-beta-ecdysone + NAD(P)H + H+ -> beta-ecdysone + NAD(P)+; Comamonas testosteroni, Comamonas testosteroni ATCC 11996 [Oppermann 1996]
- 3alpha-androstanediol + NAD+ -> 5alpha-dihydrotestosterone + NADH + H+; Homo sapiens [Rizner 2003]
- 3alpha-hydroxydesogestrel + NAD(P)+ -> 3-oxodesogestrel + NAD(P)H + H+; Comamonas testosteroni, Pseudomonas sp. [Oppermann 1996]
- 4-androstenedione + NADPH -> ? (the enzyme act as reductase for 4-hydroxyandrostenedione in both COS-1 cells and in reaction systems with purified enzymes. It exerts 3alpha-, 3beta-, and 17beta-hydroxysteroid dehydrogenase activities); Homo sapiens [Wan 2020]
- 4-hydroxyandrostenedione + NADPH -> ? (the enzyme act as reductase for 4-hydroxandrostenedione in both COS-1 cells and in reaction systems with purified enzymes. It exerts 3alpha-, 3beta-, and 17beta-hydroxysteroid dehydrogenase activities); Homo sapiens [Wan 2020]
- 4-hydroxyandrostenedione + NADPH -> ? (the enzyme act as reductase for 4-hydroxyandrostenedione in both COS-1 cells and in reaction systems with purified enzymes. It exerts 3alpha-, 3beta-, and 17beta-hydroxysteroid dehydrogenase activities); Homo sapiens [Wan 2020]
- 4-hydroxytestosterone + NADPH + H+ -> 3alpha,4beta-dihydroxy-5alpha-androstan-17-ol + NADP+; Homo sapiens [Wan 2020]
- 4-hydroxytestosterone + NADPH -> ? (the enzyme act as reductase for 4-hydroxandrostenedione in both COS-1 cells and in reaction systems with purified enzymes. It exerts 3alpha-, 3beta-, and 17beta-hydroxysteroid dehydrogenase activities); Homo sapiens [Wan 2020]
- 4-hydroxytestosterone + NADPH -> ? (the enzyme act as reductase for 4-hydroxyandrostenedione in both COS-1 cells and in reaction systems with purified enzymes. It exerts 3alpha-, 3beta-, and 17beta-hydroxysteroid dehydrogenase activities); Homo sapiens [Wan 2020]
- 4-nitroacetophenone + NAD(P)H + H+ -> 1-(4-nitrophenyl)ethanol + NAD(P)+; Comamonas testosteroni, Pseudomonas sp. [Oppermann 1996]
- 4-nitrobenzaldehyde + NAD(P)H + H+ -> (4-nitrophenyl)methanol + NAD(P)+; Comamonas testosteroni, Pseudomonas sp. [Oppermann 1996]
- 5alpha-androstan-17-beta-ol-3-one + NADH + H+ <=> 5alpha-androstane-3alpha,17beta-diol + NAD+ (NADH is not a substrate for wild-type); Oryctolagus cuniculus [Endo 2015]
- 5alpha-androstan-17-beta-ol-3-one + NADPH + H+ <=> 5alpha-androstane-3alpha,17beta-diol + NADP+; Oryctolagus cuniculus [Endo 2015]
- 5alpha-androstan-3alpha-ol-17-one + NADP+ -> (5alpha)-androstan-3,17-dione + NADPH + H+; Homo sapiens [Shiraishi 1998]
- 5alpha-androstane-3alpha,17beta-diol + NAD+ <=> 5alpha-androstan-17-beta-ol-3-one + NADH + H+; Oryctolagus cuniculus [Endo 2015]
- 5alpha-androstane-3alpha,17beta-diol + NADP+ <=> 5alpha-androstan-17-beta-ol-3-one + NADPH + H+; Oryctolagus cuniculus [Endo 2015]
- 5alpha-dihydrotestosterone + NAD(P)H + H+ -> (5alpha,17beta)-androstane-3,17-diol + NAD(P)+; Comamonas testosteroni, Pseudomonas sp. [Oppermann 1996]
- 5alpha-dihydrotestosterone + NADPH + H+ -> 3alpha-androstanediol + NADP+; Homo sapiens [Rizner 2003]
- 5alpha-dihydrotestosterone + NADPH + H+ <=> 3alpha-androstanediol + NADP+; Homo sapiens [Zhang 2016]
- 5alpha-dihydrotestosterone + NADPH + H+ <=> 5alpha-androstane-3alpha,17beta-diol + NADP+; Homo sapiens [Khanna 1995]
- 5alpha-pregnan-20alpha-ol-3-one + NADP+ <=> 5alpha-pregnane-3,20-dione + NADPH + H+; Oryctolagus cuniculus [Endo 2015]
- 5beta-androstan-3,17-dione + NADPH + H+ <=> 5beta-androstan-3alpha-ol-17-one + NADP+; Oryctolagus cuniculus [Endo 2015]
- 5beta-androstan-3alpha-ol-17-one + NADP+ <=> 5beta-androstan-3,17-dione + NADPH + H+; Oryctolagus cuniculus [Endo 2015]
- 5beta-dihydrotestosterone + NAD(P)H + H+ -> (5beta,17beta)-androstane-3,17-diol + NAD(P)+; Comamonas testosteroni, Pseudomonas sp. [Oppermann 1996]
- 5beta-pregnane-3,20-dione + NADPH + H+ <=> 5beta-pregnan-20alpha-ol-3-one + NADP+; Oryctolagus cuniculus [Endo 2015]
- 5beta-pregnane-3alpha,20alpha-diol + NADP+ -> (5beta)-pregnan-20alpha-ol-3-one + NADPH + H+; Homo sapiens [Shiraishi 1998]
- 9alpha,11beta-prostaglandin F2 + NADP+ -> ? + NADPH + H+; Homo sapiens [Shiraishi 1998]
- a 3-alpha-hydroxysteroid + NAD(P)+ -> a 3-oxosteroid + NAD(P)H + H+; Homo sapiens [Deyashiki 1994]
- androstandiol + NAD(P)+ -> (5alpha,17beta)-17-hydroxyandrostan-3-one + NAD(P)H + H+; Comamonas testosteroni [Oppermann 1996]
- androstandione + NAD(P)H + H+ -> 3-hydroxyandrostan-17-one + NAD(P)+; Comamonas testosteroni [Oppermann 1996]
- androstenol + NAD+ <=> 5alpha-androst-16-en-3-one + NADH + H+; Comamonas testosteroni [Hwang 2017]
- androsterone + NAD(P)+ -> (5alpha)-androstane-3,17-dione + NAD(P)H + H+; Comamonas testosteroni, Pseudomonas sp. [Oppermann 1996]
- androsterone + NAD+ <=> 5alpha-androstan-3,17-dione + NADH + H+; Comamonas testosteroni [Hwang 2013]
- androsterone + NAD+ <=> androstanedione + NADH + H+; Comamonas testosteroni [Hwang 2019]
- androsterone + NAD+ rate-limiting step in the reaction is the release of NADH; products: 5alpha-androstan-3,17-dione + NADH + H+; Comamonas testosteroni [Hwang 2013]
- androsterone + NADP+ -> 5alpha-androstane-3,17-dione + NADPH + H+; Homo sapiens [Khanna 1995]
- chenodeoxycholic acid + NADP+ -> (5beta,7alpha,8xi)-7-hydroxy-3-oxocholan-24-oic acid + NADPH + H+; Homo sapiens [Khanna 1995]
- cholate + NAD+ <=> 7alpha,12alpha-dihydroxy-3-oxo-5beta-cholan-24-oic acid + NADH + H+; Pseudomonas aeruginosa [Chen 2015]
- cholic acid + NAD(P)+ -> (5beta,7alpha,8xi,12alpha)-7,12-dihydroxy-3-oxocholan-24-oic acid + NAD(P)H + H+; Comamonas testosteroni, Pseudomonas sp. [Oppermann 1996]
- cyclohexanol + NAD+ <=> cyclohexanone + NADH + H+; Comamonas testosteroni [Hwang 2017, Hwang 2019]
- dehydrocholic acid + NADH + H+ <=> cholic acid + NAD+; Pseudomonas sp. B-0831 [Shiota 2018]
- dehydrolithocholic acid + NADPH + H+ <=> ?; Oryctolagus cuniculus [Endo 2015]
- deoxycholic acid + NADH <=> 12alpha-hydroxy-3-oxo-5beta-cholan-24-oic acid + NAD+; Comamonas testosteroni, Comamonas testosteroni ATCC 11996 [Yang 2015]
- dihydrotestosterone + NAD(P)H + H+ -> 5alpha-androstane-3alpha,17beta-diol + NAD(P)+; Homo sapiens [Nahoum 2001]
- dihydrotestosterone + NADPH -> ? (the enzyme act as reductase for 4-hydroxandrostenedione in both COS-1 cells and in reaction systems with purified enzymes. It exerts 3alpha-, 3beta-, and 17beta-hydroxysteroid dehydrogenase activities); Homo sapiens [Wan 2020]
- dihydrotestosterone + NADPH -> ? (the enzyme act as reductase for 4-hydroxyandrostenedione in both COS-1 cells and in reaction systems with purified enzymes. It exerts 3alpha-, 3beta-, and 17beta-hydroxysteroid dehydrogenase activities); Homo sapiens [Wan 2020]
- epiandrosterone + NAD(P)+ -> (5alpha)-androstane-3,17-dione + NAD(P)H + H+; Comamonas testosteroni [Oppermann 1996]
- fusidic acid + NAD(P)+ -> (2Z)-2-[(4alpha,5alpha,8alpha,9beta,11alpha,13alpha,14beta,16beta,17Z)-16-(acetyloxy)-11-hydroxy-4,8,10,14-tetramethyl-3-oxogonan-17-ylidene]-6-methylhept-5-enoic acid + NAD(P)H + H+; Comamonas testosteroni, Pseudomonas sp. [Oppermann 1996]
- fusidic acid + NADP+ -> (2Z)-2-[(4alpha,5alpha,8alpha,9beta,11alpha,13alpha,14beta,16beta,17Z)-16-(acetyloxy)-11-hydroxy-4,8,10,14-tetramethyl-3-oxogonan-17-ylidene]-6-methylhept-5-enoic acid + NADPH + H+; Comamonas testosteroni, Comamonas testosteroni ATCC 11996 [Mobus 1998]
- metyrapol + NAD(P)+ -> 2-methyl-1,2-di(pyridin-3-yl)propan-1-one + NAD(P)H + H+; Comamonas testosteroni [Oppermann 1996]
- metyrapone + NAD(P)H + H+ -> 2-methyl-1,2-di(pyridin-3-yl)propan-1-ol + NAD(P)+; Comamonas testosteroni, Pseudomonas sp. [Oppermann 1996]
- pregn-4-en-3,20-dione + NADPH + H+ <=> 3alpha-hydroxypregn-4-en-20-one + NADP+; Homo sapiens [Zhang 2014]
- testosterone + NADPH + H+ -> ? (the enzyme act as reductase for 4-hydroxyandrostenedione in both COS-1 cells and in reaction systems with purified enzymes. It exerts 3alpha-, 3beta-, and 17beta-hydroxysteroid dehydrogenase activities); Homo sapiens [Wan 2020]

Cofactors:
- NAD+; Homo sapiens, Comamonas testosteroni, Pseudomonas aeruginosa, Pseudomonas sp. B-0831 [Stayrook 2008, Shiraishi 1998, Penning 2000, Ohta 2000, Amano 2015, Hwang 2017, Yang 2015, Hwang 2013, Chen 2015, Shiota 2018, Hwang 2019]
- NAD+ (preferred cofactor for oxidation); Homo sapiens [Rizner 2003]
- NADH; Homo sapiens, Comamonas testosteroni, Pseudomonas aeruginosa, Pseudomonas sp. B-0831 [Trauger 2002, Amano 2015, Hwang 2017, Yang 2015, Hwang 2013, Chen 2015, Shiota 2018, Hwang 2019]
- NADP+; Homo sapiens [Stayrook 2008, Shiraishi 1998, Penning 2000, Ohta 2000, Amano 2015, Zhang 2016]
- NADP+ (binding structure and mechanism, overview); Homo sapiens [Zhang 2014]
- NADPH; Homo sapiens, Rattus norvegicus, Mus musculus [Trauger 2002, Amano 2015, Zhang 2016, Zhang 2014, Wu 2017, Giatti 2020, Mao 2018]
- NADPH (preferred cofactor for reduction); Homo sapiens [Rizner 2003]
- NADPH (usage of NADPH-Na4 to NADP-Na2 in enzyme activity assays); Homo sapiens [Wan 2020]

Metals and ions:
- no effect by 0.5 mM of Mg2+, Ni2+, and Al3+; Pseudomonas aeruginosa [Chen 2015]
- Fe3+ (activates); Pseudomonas aeruginosa [Chen 2015]
- K+ (activates); Pseudomonas aeruginosa [Chen 2015]
- Mn2+ (activates); Pseudomonas aeruginosa [Chen 2015]
- Na+ (activates); Pseudomonas aeruginosa [Chen 2015]
- Zn2+ (activates 1.75fold at 0.5 mM); Pseudomonas aeruginosa [Chen 2015]

Activators (+):
- (R)-ibuprofen (167% activity at 1 mM); Homo sapiens [Ohta 2000]
- Clofibric acid (240% activity at 0.1 mM); Homo sapiens [Ohta 2000]
- D-thyroxine (260% activity at 1 mM); Homo sapiens [Ohta 2000]
- L-thyroxine (237% activity at 1 mM); Homo sapiens [Ohta 2000]
- Sulfobromophthalein (328% activity at 0.005 mM); Homo sapiens [Ohta 2000]

Inhibitors (-):
- binding mode determination of methoxychlor (MXC) and HPTE from the crystal structure of AKR1C14 by molecular docking. HPTE has a higher affinity with the enzyme than methoxychlor. HPTE is more potent than methoxychlor to inhibit both AKR1C14 and retinol dehydrogenase 2 (RDH2, EC 1.1.1.53). Both MXC and HPTE interact with Y55, K84, H117, W227, and Y310 of the enzyme. HPTE also forms hydrogen bond with V25 residue of AKR1C14. Both MXC and HPTE inhibit rat AKR1C14 in a competitive mode against DHT. No inhibition by DMSO; Rattus norvegicus [Mao 2018]
- crystal structures of complexes of 17beta-HSD5 with structurally diverse inhibitors derived from high-throughput inhibitor screening, overview. Analysis of interactions between 17beta-HSD5 and inhibitors at the atomic level which enable structure-based drug design for anti-CRPC therapy; Homo sapiens [Amano 2015]
- flufenamic acid inhibits the isozyme's 17beta-oxosteroid reductase activity; Homo sapiens [Wan 2020]
- (3,6-dihydropyridin-1(2H)-yl)(1H-indol-2-yl)methanone (crystal structure analysis of enzyme-inhibitor complex); Homo sapiens [Amano 2015]
- (5-methyl-1H-indol-2-yl)(4-propylpiperidin-1-yl)methanone (crystal structure analysis of enzyme-inhibitor complex); Homo sapiens [Amano 2015]
- 17beta-estradiol (competitive inhibitor); Homo sapiens [Ohta 2000]
- 2,2-bis(4-hydroxyphenyl)-1,1,1-trichloroethane (hydroxychlor (HPTE), competitive without cofactor but mixed-type inhibition with cofactor, methoxychlor and its metabolite HPTE inhibit rat neurosteroidogenic 3alpha-hydroxysteroid dehydrogenase); Rattus norvegicus [Mao 2018]
- 3,5,3',5'-tetraiodothyropropionic acid (competitive inhibitor); Homo sapiens [Ohta 2000]
- 3-pentyl-2-[[(pyridin-2-yl)methyl]sulfanyl]-7-(pyrrolidine-1-carbonyl)quinazolin-4(3H)-one (crystal structure analysis of enzyme-inhibitor complex); Homo sapiens [Amano 2015]
- 4-chloro-N-[(4-chlorophenyl)methyl]-5-nitro-1H-pyrazole-3-carboxamide (crystal structure analysis of enzyme-inhibitor complex); Homo sapiens [Amano 2015]
- 4-nitro-2-([4-[3-(trifluoromethyl)phenyl]piperazin-1-yl]methyl)phenol (crystal structure analysis of enzyme-inhibitor complex); Homo sapiens [Amano 2015]
- 5-(benzenesulfonyl)-2-nitrophenol (crystal structure analysis of enzyme-inhibitor complex); Homo sapiens [Amano 2015]
- apigenin (about 90% inhibition at 0.1 mM, inhibition kinetics. Apigenin inhibits AKR1C9 in a mixed-type inhibitory mode when the cofactor is used. This indicates that apigenin also affects the cofactor-binding site besides its binding to the active site of the steroid substrate. Docking analysis of the binding of apigenin to rat AKR1C9 with bound NADPH and substrate dihydrotestsosterone); Rattus norvegicus [Wu 2017]
- Ca2+; Pseudomonas aeruginosa [Chen 2015]
- chenodeoxycholic acid; Homo sapiens [Shiraishi 1998]
- CO2; Pseudomonas aeruginosa [Chen 2015]
- Cu2+ (67% inhibition at 0.5 mM); Pseudomonas aeruginosa [Chen 2015]
- Flufenamic acid; Homo sapiens [Shiraishi 1998]
- Flufenamic acid (competitive inhibitor); Homo sapiens [Ohta 2000]
- Hexestrol; Homo sapiens [Shiraishi 1998]
- Ibuprofen; Homo sapiens [Shiraishi 1998]
- indomethacin; Homo sapiens [Shiraishi 1998]
- lithocholic acid; Homo sapiens [Shiraishi 1998]
- Medroxyprogesterone acetate; Homo sapiens [Shiraishi 1998]
- methoxychlor (MXC, methoxychlor and its metabolite hydroxychlor (HPTE) inhibit rat neurosteroidogenic 3alpha-hydroxysteroid dehydrogenase. Methoxychlor is primarily used as an insecticide, and it is widely present in the environment); Rattus norvegicus [Mao 2018]
- NADPH (inhibition pattern is competitive); Oryctolagus cuniculus [Endo 2015]
- Phenolphthalein; Homo sapiens [Shiraishi 1998]
- Phenolphthalein (competitive inhibitor); Homo sapiens [Ohta 2000]
- Phenolphthalein (strong inhibition); Homo sapiens [Wan 2020]
- ursodeoxycholate (micromolar inhibitor, competitive inhibitor versus 5alpha-dihydroprogesterone and uncompetitive inhibitor versus NADPH); Homo sapiens [Trauger 2002]
- Ursodeoxycholic acid; Homo sapiens [Shiraishi 1998]

References:
[Trauger 2002] Trauger, J.W.; Jiang, A.; Stearns, B.A.; LoGrasso, P.V. Kinetics of allopregnanolone formation catalyzed by human 3alpha-hydroxysteroid dehydrogenase type III (AKR1C2) (2002), Biochemistry, 41, 13451-13459.
[Stayrook 2008] Stayrook, K.R.; Rogers, P.M.; Savkur, R.S.; Wang, Y.; Su, C.; Varga, G.; Bu, X.; Wei, T.; Nagpal, S.; Liu, X.S.; Burris, T.P. Regulation of human 3 alpha-hydroxysteroid dehydrogenase (AKR1C4) expression by the liver X receptor alpha (2008), Mol. Pharmacol., 73, 607-612.
[Oppermann 1996] Oppermann, U.C.; Maser, E. Characterization of a 3 alpha-hydroxysteroid dehydrogenase/carbonyl reductase from the gram-negative bacterium Comamonas testosteroni (1996), Eur. J. Biochem., 241, 744-749.
[Deyashiki 1994] Deyashiki, Y.; Ogasawara, A.; Nakayama, T.; Nakanishi, M.; Miyabe, Y.; Sato, K.; Hara, A. Molecular cloning of two human liver 3 alpha-hydroxysteroid/dihydrodiol dehydrogenase isoenzymes that are identical with chlordecone reductase and bile-acid binder (1994), Biochem. J., 299, 545-552.
[Shiraishi 1998] Shiraishi, H.; Ishikura, S.; Matsuura, K.; Deyashiki, Y.; Ninomiya, M.; Sakai, S.; Hara, A. Sequence of the cDNA of a human dihydrodiol dehydrogenase isoform (AKR1C2) and tissue distribution of its mRNA (1998), Biochem. J., 334, 399-405.
[Penning 2000] Penning, T.; Burczynski, M.; Jez, J.; Hung, C.; Lin, H.; Ma, H.; Moore, M.; Palackal, N.; Ratnam, K. Human 3alpha-hydroxysteroid dehydrogenase isoforms (AKR1C1-AKR1C4) of the aldo-keto reductase superfamily: Functional plasticity and tissue distribution reveals roles in the inactivation and formation of male and female sex hormones (2000), Biochem. J., 351, 67-77.
[Ohta 2000] Ohta, T.; Ishikura, S.; Shintani, S.; Usami, N.; Hara, A. Kinetic alteration of a human dihydrodiol/3alpha-hydroxysteroid dehydrogenase isoenzyme, AKR1C4, by replacement of histidine-216 with tyrosine or phenylalanine (2000), Biochem. J., 352, 685-691.
[Rizner 2003] Rizner, T.; Lin, H.; Penning, T. Role of human type 3 3alpha-hydroxysteroid dehydrogenase (AKR1C2) in androgen metabolism of prostate cancer cells (2003), Chem. Biol. Interact., 143-144, 401-409.
[Khanna 1995] Khanna, M.; Qin, K.N.; Wang, R.W.; Cheng, K.C. Substrate specificity, gene structure, and tissue-specific distribution of multiple human 3 ?-hydroxysteroid dehydrogenases (1995), J. Biol. Chem., 270, 20162-20168.
[Mobus 1998] Mobus, E.; Maser, E. Molecular cloning, overexpression, and characterization of steroid-inducible 3alpha-hydroxysteroid dehydrogenase/carbonyl reductase from Comamonas testosteroni. A novel member of the short-chain dehydrogenase/reductase superfamily (1998), J. Biol. Chem., 273, 30888-30896.
[Nahoum 2001] Nahoum, V.; Gangloff, A.; Legrand, P.; Zhu, D.W.; Cantin, L.; Zhorov, B.S.; Luu-The, V.; Labrie, F.; Breton, R.; Lin, S.X. Structure of the human 3alpha-hydroxysteroid dehydrogenase type 3 in complex with testosterone and NADP at 1.25-A resolution (2001), J. Biol. Chem., 276, 42091-42098.
[Amano 2015] Amano, Y.; Yamaguchi, T.; Niimi, T.; Sakashita, H. Structures of complexes of type 5 17beta-hydroxysteroid dehydrogenase with structurally diverse inhibitors: insights into the conformational changes upon inhibitor binding (2015), Acta Crystallogr. Sect. D, 71, 918-927.
[Endo 2015] Endo, S.; Matsunaga, T.; Ikari, A.; El-Kabbani, O.; Hara, A.; Kitade, Y. Identification of a determinant for strict NADP(H)-specificity and high sensitivity to mixed-type steroid inhibitor of rabbit aldo-keto reductase 1C33 by site-directed mutagenesis (2015), Arch. Biochem. Biophys., 569, 19-25.
[Zhang 2016] Zhang, B.; Hu, X.; Wang, X.; Theriault, J.; Zhu, D.; Shang, P.; Labrie, F.; Lin, S. Human 3alpha-hydroxysteroid dehydrogenase type 3: structural clues of 5alpha-DHT reverse binding and enzyme down-regulation decreasing MCF7 cell growth (2016), Biochem. J., 473, 1037-1046.
[Fan 2015] Fan, L.; Peng, G.; Hussain, A.; Fazli, L.; Guns, E.; Gleave, M.; Qi, J. The steroidogenic enzyme AKR1C3 regulates stability of the ubiquitin ligase Siah2 in prostate cancer cells (2015), J. Biol. Chem., 290, 20865-20879.
[Hwang 2017] Hwang, C.C.; Chang, P.R.; Wang, T.P. Contribution of remote substrate binding energy to the enzymatic rate acceleration for 3alpha-hydroxysteroid dehydrogenase/carbonyl reductase (2017), Chem. Biol. Interact., 276, 133-140.
[Yang 2015] Yang, H.; Fang, Y.; Wang, Z.; Zhang, L. One step affinity recovery of 3alpha-hydroxysteroid dehydrogenase from cloned Escherichia coli (2015), J. Chromatogr., 991, 79-84 .
[Zhang 2014] Zhang, B.; Zhu, D.W.; Hu, X.J.; Zhou, M.; Shang, P.; Lin, S.X. Human 3-alpha hydroxysteroid dehydrogenase type 3 (3alpha-HSD3) the V54L mutation restricting the steroid alternative binding and enhancing the 20?-HSD activity (2014), J. Steroid Biochem. Mol. Biol., 141, 135-143 .
[Hwang 2013] Hwang, C.C.; Chang, Y.H.; Lee, H.J.; Wang, T.P.; Su, Y.M.; Chen, H.W.; Liang, P.H. The catalytic roles of P185 and T188 and substrate-binding loop flexibility in 3alpha-hydroxysteroid dehydrogenase/carbonyl reductase from Comamonas testosteroni (2013), PLoS ONE, 8, e63594 .
[Chen 2015] Chen, J.; Gao, X.; Hong, L.; Ma, L.; Li, Y. Expression, purification and functional characterization of a novel 3alpha-hydroxysteroid dehydrogenase from Pseudomonas aeruginosa (2015), Protein Expr. Purif., 115, 102-108 .
[Shiota 2018] Shiota, A.; Inaba, S.; Oda, M. Effects of active site residues of 3alpha-hydroxysteroid dehydrogenase from Pseudomonas sp. b-0831 on its catalysis and cofactor binding (2018), Biosci. Biotechnol. Biochem., 82, 1702-1707 .
[Hwang 2019] Hwang, C.C.; Chang, P.R.; Hsieh, C.L.; Chou, Y.H.; Wang, T.P. Thermodynamic analysis of remote substrate binding energy in 3alpha-hydroxysteroid dehydrogenase/carbonyl reductase catalysis (2019), Chem. Biol. Interact., 302, 183-189 .
[Wan 2020] Wan, R.; Kong, X.; Yang, Y.; Tao, S.; Chen, Y.; Teichmann, A.T.; Wieland, F.H. Role of human 3alpha-hydroxysteroid dehydrogenase isoforms (AKR1C1-AKR1C3) in the extrahepatic metabolism of the steroidal aromatase inactivator Formestane (2020), J. Steroid Biochem. Mol. Biol., 198, 105527 .
[Wu 2017] Wu, Y.; Li, L.; Zhou, S.; Shen, Q.; Lin, H.; Zhu, Q.; Sun, J.; Ge, R.S. Apigenin inhibits rat neurosteroidogenic 5alpha-reductase 1 and 3alpha-hydroxysteroid dehydrogenase (2017), Neurochem. Int., 110, 84-90 .
[Giatti 2020] Giatti, S.; Diviccaro, S.; Falvo, E.; Garcia-Segura, L.; Melcangi, R. Physiopathological role of the enzymatic complex 5alpha-reductase and 3alpha/beta-hydroxysteroid oxidoreductase in the generation of progesterone and testosterone neuroactive metabolites (2020), Front. Neuroendocrinol., 57, 100836 .
[Mao 2018] Mao, B.; Wu, C.; Zheng, W.; Shen, Q.; Wang, Y.; Wang, Q.; Lin, H.; Li, X.; Sun, J.; Ge, R.S. Methoxychlor and its metabolite HPTE inhibit rat neurosteroidogenic 3alpha-hydroxysteroid dehydrogenase and retinol dehydrogenase 2 (2018), Neurosci. Lett., 684, 169-174 .